A mathematical model (Rattus norvegicus)

Compartments: compartment (size 1) GO:0005623

Species
- boundEGFReceptor: symbol species_0; initial 0; UniProt Q9QX70. EGFR Receptor bound to EGF; Initial value was estimated from experiments
- freeEGFReceptor: symbol species_1; initial 80000; UniProt Q9QX70. Free EGF receptor; Initial value taken from Brown et al 2004
- SosActive: symbol species_2; initial 0; UniProt Q9Z1I1. Active species of SOS; Initial value taken from Brown et al 2004
- SosInactive: symbol species_3; initial 120000; UniProt Q9Z1I1. Active species of SOS; Initial value taken from Brown et al 2004
- RasActive: symbol species_4; initial 0; InterPro IPR020849. Active species of Ras; Initial value taken from Brown et al 2004
- RasInactive: symbol species_5; initial 120000; InterPro IPR020849. Inactive species of Ras; Initial value taken from Brown et al 2004
- Raf1Active: symbol species_6; initial 0; UniProt P11345 Raf1. Active species of Raf1; Initial value taken from Brown et al 2004
- Raf1Inactive: symbol species_7; initial 120000; UniProt P11345 Raf1. Inactive species of Raf1; Initial value taken from Brown et al 2004
- MekActive: symbol species_8; initial 0; UniProt P36506 Map2k2; UniProt Q01986 Map2k1. Active species of MEK; Initial value taken from Brown et al 2004
- MekInactive: symbol species_9; initial 600000; UniProt Q01986 Map2k1; UniProt P36506 Map2k2. Inactive species of MEK; Initial value taken from Brown et al 2004
- ErkActive: symbol species_10; initial 0; UniProt P63086 Mapk1; UniProt P21708 Mapk3. Active species of ERK; Initial value taken from Brown et al 2004
- ErkInactive: symbol species_11; initial 600000; UniProt P21708 Mapk3; UniProt P63086 Mapk1. Inactive species of ERK; Initial value taken from Brown et al 2004
- P90RskActive: symbol species_12; initial 0; UniProt Q9Z1I2; UniProt Q63531 Rps6ka1. Active species of P90RSK; Initial value taken from Brown et al 2004
- P90RskInactive: symbol species_13; initial 120000; UniProt Q9Z1I2; UniProt Q63531 Rps6ka1. Inactive species of P90RSK; Initial value taken from Brown et al 2004
- PI3KActive: symbol species_14; initial 0; UniProt Q63787 Pik3r1. Active species of PI3K; Initial value taken from Brown et al 2004
- PI3KInactive: symbol species_15; initial 120000; UniProt Q63787 Pik3r1. Inactive species of PI3K; Initial value taken from Brown et al 2004
- AktActive: symbol species_16; initial 0; UniProt P47196 Akt1; UniProt P47197 Akt2; UniProt Q63484 Akt3. Active species of Akt; Initial value taken from Brown et al 2004
- AktInactive: symbol species_17; initial 120000; UniProt Q63484 Akt3; UniProt P47197 Akt2; UniProt P47196 Akt1. Inactive species of Akt; Initial value taken from Brown et al 2004
- degradedEGFReceptor: symbol species_18; initial 0; UniProt Q9QX70. Degraded species of EGFR; Initial value estimated from experiments
- C3GActive: symbol species_19; initial 0; UniProt Q9QYV3. Active species of C3G; Initial value taken from Brown et al 2004
- C3GInactive: symbol species_20; initial 120000; UniProt Q9QYV3. Inactive species of C3G; Initial value taken from Brown et al 2004
- Rap1Active: symbol species_21; initial 0; UniProt Q62636 Rap1b. Active species of Rap1; Initial value taken from Brown et al 2004
- Rap1Inactive: symbol species_22; initial 120000; UniProt Q62636 Rap1b. Inactive species of Rap1; Initial value taken from Brown et al 2004
- bRafActive: symbol species_23; initial 0; UniProt F1M9C3. Active species of BRaf; Initial value taken from Brown et al 2004
- bRafInactive: symbol species_24; initial 120000; UniProt F1M9C3. Inactive species of BRaf; Initial value taken from Brown et al 2004
- EGF: symbol species_25; initial 1.0002e+07; fixed; UniProt P07522 Egf. Epidermal Growth Factor; Initial value taken from Brown et al 2004
- PP2AActive: symbol species_26; initial 120000; fixed; GO:0000159. Active species of PP2A; Initial value taken from Brown et al 2004
- Raf1PPtase: symbol species_27; initial 120000; fixed; GO:1903293. Raf1 phosphatase; Initial value taken from Brown et al 2004
- RasGapActive: symbol species_28; initial 120000; fixed; UniProt P50904 Rasa1. Active GTPase of Ras; Initial value taken from Brown et al 2004
- Rap1Gap: symbol species_29; initial 120000; fixed; UniProt F1LV89. GTPase of Rap1; Initial value taken from Brown et al 2004
- proEGFReceptor: symbol species_30; initial 1; fixed; UniProt Q9QX70. Species preceding active EGF receptor; Initial value estimated from experiments

Reactions
1. EGF_Binding_Unbinding: EGF + freeEGFReceptor <=> boundEGFReceptor
   rate = compartment_0 * (k1 * species_25 * species_1 - k2 * species_0)
   with k1 = 2.18503e-05, k2 = 0.121008
   Parameters taken from Brown et al 2004
2. Sos_Activation: SosInactive => SosActive
   modifier: boundEGFReceptor (raises the rate)
   rate = compartment_0 * Menten_Explicit_Enzyme_1(Kcat, km, species_0, species_3)
   with Kcat = 694.731, km = 6.08607e+06
   Parameters taken from Brown et al 2004
3. Sos_Deactivation: SosActive => SosInactive
   rate = compartment_0 * k1 * species_2
   with k1 = 2.5
   Parameters were estimated from experiments
4. Ras_Activation: RasInactive => RasActive
   modifier: SosActive (raises the rate)
   rate = compartment_0 * Menten_Explicit_Enzyme_2(Kcat, km, species_2, species_5)
   with Kcat = 32.344, km = 35954.3
   Parameters taken from Brown et al 2004
5. Ras_Deactivation: RasActive => RasInactive
   modifier: RasGapActive (raises the rate)
   rate = compartment_0 * Menten_Explicit_Enzyme_3(Kcat, km, species_28, species_4)
   with Kcat = 1509.36, km = 1.43241e+06
   Parameters taken from Brown et al 2004
6. Raf1_Activation: Raf1Inactive => Raf1Active
   modifier: RasActive (raises the rate)
   rate = compartment_0 * Menten_Explicit_Enzyme_4(Kcat, km, species_4, species_7)
   with Kcat = 0.884096, km = 62464.6
   Parameters taken from Brown et al 2004
7. Raf1_Deactivation: Raf1Active => Raf1Inactive
   modifier: Raf1PPtase (raises the rate)
   rate = compartment_0 * Menten_Explicit_Enzyme_5(Kcat, km, species_27, species_6)
   with Kcat = 0.126329, km = 1061.71
   Parameters taken from Brown et al 2004
8. Mek_Activation: MekInactive => MekActive
   modifier: Raf1Active (raises the rate)
   rate = compartment_0 * Menten_Explicit_Enzyme_6(Kcat, km, species_6, species_9)
   with Kcat = 185.759, km = 4.76835e+06
   Parameters taken from Brown et al 2004
9. Mek_Deactivation: MekActive => MekInactive
   modifier: PP2AActive (raises the rate)
   rate = compartment_0 * Menten_Explicit_Enzyme_7(Kcat, km, species_26, species_8)
   with Kcat = 2.83243, km = 518753
   Parameters taken from Brown et al 2004
10. Erk_Activation: ErkInactive => ErkActive
   modifier: MekActive (raises the rate)
   rate = compartment_0 * Menten_Explicit_Enzyme_8(Kcat, km, species_11, species_8)
   with Kcat = 9.85367, km = 1.00734e+06
   Parameters taken from Brown et al 2004
11. Erk_Deactivation: ErkActive => ErkInactive
   modifier: PP2AActive (raises the rate)
   rate = compartment_0 * Menten_Explicit_Enzyme_9(Kcat, km, species_10, species_26)
   with Kcat = 8.8912, km = 3.49649e+06
   Parameters taken from Brown et al 2004
12. P90Rsk_Activation: P90RskInactive => P90RskActive
   modifier: ErkActive (raises the rate)
   rate = compartment_0 * Menten_Explicit_Enzyme_10(Kcat, km, species_10, species_13)
   with Kcat = 0.0213697, km = 763523
   Parameters taken from Brown et al 2004
13. P90Rsk_Deactivation: P90RskActive => P90RskInactive
   rate = compartment_0 * k1 * species_12
   with k1 = 0.005
   Parameters were estimated from experiments
14. Sos_Feedback_Deactivation: SosActive => SosInactive
   modifier: P90RskActive (raises the rate)
   rate = compartment_0 * Menten_Explicit_Enzyme_11(Kcat, km, species_12, species_2)
   with Kcat = 1611.97, km = 896896
   Parameters taken from Brown et al 2004
15. PI3K_Activation_EGFR: PI3KInactive => PI3KActive
   modifier: boundEGFReceptor (raises the rate)
   rate = compartment_0 * Menten_Explicit_Enzyme_12(Kcat, km, species_0, species_15)
   with Kcat = 10.6737, km = 184912
   Parameters taken from Brown et al 2004
16. PI3K_Activation_Ras: PI3KInactive => PI3KActive
   modifier: RasActive (raises the rate)
   rate = compartment_0 * Menten_Explicit_Enzyme_13(Kcat, km, species_15, species_4)
   with Kcat = 0.0771067, km = 272056
   Parameters taken from Brown et al 2004
17. PI3K_Deactivation: PI3KActive => PI3KInactive
   rate = compartment_0 * k1 * species_14
   with k1 = 0.005
   Parameters taken from Brown et al 2004
18. Akt_Activation: AktInactive => AktActive
   modifier: PI3KActive (raises the rate)
   rate = compartment_0 * Menten_Explicit_Enzyme_14(Kcat, km, species_14, species_17)
   with Kcat = 0.0566279, km = 653951
   Parameters taken from Brown et al 2004
19. Akt_Deactivation: AktActive => AktInactive
   rate = compartment_0 * k1 * species_16
   with k1 = 0.005
   Parameters were estimated from experiments
20. Raf1_Deactivation_Akt: Raf1Active => Raf1Inactive
   modifier: AktActive (raises the rate)
   rate = compartment_0 * Menten_Explicit_Enzyme_15(Kcat, km, species_16, species_6)
   with Kcat = 15.1212, km = 119355
   Parameters taken from Brown et al 2004
21. EGFReceptor_Degradation: boundEGFReceptor => degradedEGFReceptor
   rate = compartment_0 * k1 * species_0
   with k1 = 0.2
   Parameters were estimated from experiments
22. C3G_Activation: C3GInactive => C3GActive
   modifier: boundEGFReceptor (raises the rate)
   rate = compartment_0 * MM_Explicit_Enzyme_1(kcat, km, species_0, species_20)
   with kcat = 694.731, km = 6.08607e+06
   Parameters taken from Brown et al 2004
23. C3G_Deactivation: C3GActive => C3GInactive
   rate = compartment_0 * k1 * species_19
   with k1 = 2.5
   Parameters were estimated from experiments
24. Rap1_Activation: Rap1Inactive => Rap1Active
   modifier: C3GActive (raises the rate)
   rate = compartment_0 * MM_Explicit_Enzyme_2(kcat, km, species_19, species_22)
   with kcat = 32.344, km = 35954.3
   Parameters taken from Brown et al 2004
25. Rap1_Deactivation: Rap1Active => Rap1Inactive
   modifier: Rap1Gap (raises the rate)
   rate = compartment_0 * MM_Explicit_Enzyme_3(kcat, km, species_21, species_29)
   with kcat = 1509.36, km = 1.43241e+06
   Parameters taken from Brown et al 2004
26. bRaf_Activation: bRafInactive => bRafActive
   modifier: Rap1Active (raises the rate)
   rate = compartment_0 * MM_Explicit_Enzyme_4(kcat, km, species_21, species_24)
   with kcat = 0.884096, km = 62464.6
   Parameters taken from Brown et al 2004
27. bRaf_Deactivation: bRafActive => bRafInactive
   modifier: Raf1PPtase (raises the rate)
   rate = compartment_0 * MM_Explicit_Enzyme_5(kcat, km, species_23, species_27)
   with kcat = 0.126329, km = 1061.71
   Parameters taken from Brown et al 2004
28. Mek_Activation_bRaf: MekInactive => MekActive
   modifier: bRafActive (raises the rate)
   rate = compartment_0 * MM_Explicit_Enzyme_6(kcat, km, species_23, species_9)
   with kcat = 185.759, km = 4.76835e+06
   Parameters taken from Brown et al 2004
29. EGFReceptor_Production: proEGFReceptor => freeEGFReceptor
   rate = compartment_0 * Constant_flux__irreversible(v)
   with v = 100
   Parameters were estimated from experiments
30. EGFReceptor_Degradtion_Free: freeEGFReceptor => degradedEGFReceptor
   rate = compartment_0 * k1 * species_1
   with k1 = 0.00125
   Parameters were estimated from experiments
31. bRaf_Activation_Ras: bRafInactive => bRafActive
   modifier: RasActive (raises the rate)
   rate = compartment_0 * MM_Explicit_Enzyme_7(kcat, km, species_24, species_4)
   with kcat = 0.884096, km = 62464.6
   Parameters taken from Brown et al 2004

Functions
- Constant_flux__irreversible(v) = v
- Menten_Explicit_Enzyme_12(Kcat, km, species_0, species_15) = Kcat * species_0 * species_15 / (km + species_15)
- MM_Explicit_Enzyme_5(kcat, km, species_23, species_27) = kcat * species_27 * species_23 / (km + species_23)
- Menten_Explicit_Enzyme_14(Kcat, km, species_14, species_17) = Kcat * species_14 * species_17 / (km + species_17)
- Menten_Explicit_Enzyme_9(Kcat, km, species_10, species_26) = Kcat * species_26 * species_10 / (km + species_10)
- MM_Explicit_Enzyme_7(kcat, km, species_24, species_4) = kcat * species_4 * species_24 / (km + species_24)
- Menten_Explicit_Enzyme_4(Kcat, km, species_4, species_7) = Kcat * species_4 * species_7 / (km + species_7)
- Menten_Explicit_Enzyme_6(Kcat, km, species_6, species_9) = Kcat * species_6 * species_9 / (km + species_9)
- MM_Explicit_Enzyme_4(kcat, km, species_21, species_24) = kcat * species_21 * species_24 / (km + species_24)
- Menten_Explicit_Enzyme_2(Kcat, km, species_2, species_5) = Kcat * species_2 * species_5 / (km + species_5)
- Menten_Explicit_Enzyme_7(Kcat, km, species_26, species_8) = Kcat * species_26 * species_8 / (km + species_8)
- Menten_Explicit_Enzyme_11(Kcat, km, species_12, species_2) = Kcat * species_12 * species_2 / (km + species_2)
- Menten_Explicit_Enzyme_15(Kcat, km, species_16, species_6) = Kcat * species_16 * species_6 / (km + species_6)
- MM_Explicit_Enzyme_1(kcat, km, species_0, species_20) = kcat * species_0 * species_20 / (km + species_20)
- Menten_Explicit_Enzyme_10(Kcat, km, species_10, species_13) = Kcat * species_10 * species_13 / (km + species_13)
- Menten_Explicit_Enzyme_5(Kcat, km, species_27, species_6) = Kcat * species_27 * species_6 / (km + species_6)
- Menten_Explicit_Enzyme_8(Kcat, km, species_11, species_8) = Kcat * species_8 * species_11 / (km + species_11)
- Menten_Explicit_Enzyme_13(Kcat, km, species_15, species_4) = Kcat * species_4 * species_15 / (km + species_15)
- Menten_Explicit_Enzyme_3(Kcat, km, species_28, species_4) = Kcat * species_28 * species_4 / (km + species_4)
- MM_Explicit_Enzyme_2(kcat, km, species_19, species_22) = kcat * species_19 * species_22 / (km + species_22)
- Menten_Explicit_Enzyme_1(Kcat, km, species_0, species_3) = Kcat * species_0 * species_3 / (km + species_3)
- MM_Explicit_Enzyme_3(kcat, km, species_21, species_29) = kcat * species_29 * species_21 / (km + species_21)
- MM_Explicit_Enzyme_6(kcat, km, species_23, species_9) = kcat * species_23 * species_9 / (km + species_9)

This is Orton2009 - Modelling cancerous mutations in the EGFR/ERK pathway - EGF Model (BioModels BIOMD0000000623).

Organism: Rattus norvegicus
Publication: PMID 19804630
Annotated as: GO:0007173

Orton2009 - Modelling cancerous mutations in the EGFR/ERK pathway - EGF Model
This model studies the aberrations in ERK signalling for different cancer mutations. The authors alter a previously existing EGF model (Brown et al 2004) to include new interactions that better fit empirical data. Predictions show that the ERK signalling is a robust mechanism taking different courses for different cancer mutations. Most parameter values are used from the previous model and the new parameters are estimated using experimental data performed by the authors on PC12 cells (adrenal gland, rat). The authors provide an SBML version of the model in the paper.
This model is described in the article:
Computational modelling of cancerous mutations in the EGFR/ERK signalling pathway.
Orton RJ, Adriaens ME, Gormand A, Sturm OE, Kolch W, Gilbert DR.
BMC Syst Biol 2009 Oct; 3: 100
Abstract:
The Epidermal Growth Factor Receptor (EGFR) activated Extracellular-signal Regulated Kinase (ERK) pathway is a critical cell signalling pathway that relays the signal for a cell to proliferate from the plasma membrane to the nucleus. Deregulation of the EGFR/ERK pathway due to alterations affecting the expression or function of a number of pathway components has long been associated with numerous forms of cancer. Under normal conditions, Epidermal Growth Factor (EGF) stimulates a rapid but transient activation of ERK as the signal is rapidly shutdown. Whereas, under cancerous mutation conditions the ERK signal cannot be shutdown and is sustained resulting in the constitutive activation of ERK and continual cell proliferation. In this study, we have used computational modelling techniques to investigate what effects various cancerous alterations have on the signalling flow through the ERK pathway.We have generated a new model of the EGFR activated ERK pathway, which was verified by our own experimental data. We then altered our model to represent various cancerous situations such as Ras, B-Raf and EGFR mutations, as well as EGFR overexpression. Analysis of the models showed that different cancerous situations resulted in different signalling patterns through the ERK pathway, especially when compared to the normal EGF signal pattern. Our model predicts that cancerous EGFR mutation and overexpression signals almost exclusively via the Rap1 pathway, predicting that this pathway is the best target for drugs. Furthermore, our model also highlights the importance of receptor degradation in normal and cancerous EGFR signalling, and suggests that receptor degradation is a key difference between the signalling from the EGF and Nerve Growth Factor (NGF) receptors.Our results suggest that different routes to ERK activation are being utilised in different cancerous situations which therefore has interesting implications for drug selection strategies. We also conducted a comparison of the critical differences between signalling from different growth factor receptors (namely EGFR, mutated EGFR, NGF, and Insulin) with our results suggesting the difference between the systems are large scale and can be attributed to the presence/absence of entire pathways rather than subtle difference in individual rate constants between the systems.